Proposed mechanism of synergy of co-encapsulated vitamin E succinate modified octahistidine-octaarginine (VES-H8R8) and palmityl-doxorubicin (pDOX)
Nanoparticle delivery of a pH-sensitive prodrug of doxorubicin and a mitochondrial targeting VES-H8R8 synergistically kill multi-drug resistant breast cancer cells. Petro Czupiel, et al. Sci Rep. 2020;10:8726. PMC7251113, F1

Schematic representation of the proposed mechanism of synergy of co-encapsulated vitamin E succinate modified octahistidine-octaarginine (VES-H8R8) and palmityl-doxorubicin (pDOX). (i) Structure of poly(D,L-lactide-co-2-methyl-2-carboxytrimethylenecarbonate)12K-g-poly(ethylene glycol)10K (P(LA-co-TMCC)-g-PEG) used as amphiphilic polymer for NP synthesis. (ii) Structure of vitamin E succinate modified octahistidine-octaarginine (VES-H8R8), with vitamin E succinate in red and octahistidine-octaarginine in blue. (iii) Structure of the pH-responsive, palmityl-doxorubicin (pDOX), with doxorubicin in pink, palmityl moiety in green, and the pH-responsive hydrazone bond in black. VES-H8R8 and pDOX loaded NPs (VDNPs) enter cells through the endolysosomal pathway where VES-H8R8 and hydrolyzed pDOX escape into the cytosol. VES-H8R8 affects the mitochondria and decreases the mitochondrial membrane potential. VES-H8R8 inhibits the permeation glycoprotein (Pgp) efflux of Dox, allowing the cytosolic accumulation of Dox. Accumulated Dox poisons topoisomerase II and, together with VES-H8R8, synergistically kills multi-drug resistant breast cancer cells.

Automatic matches of the figure's words to Homo sapiens gene names (unchecked): HRG, ROS1, PGP
